arrb1 (ZFIN:ZDB-GENE-060824-1)
Organism: Danio rerio
Type: Gene Ontology causal activity model

Annotated activities:
- arrb1 acts causally upstream of or within regulation of receptor recycling [PMID 22791893]
- arrb1 acts causally upstream of or within endothelial to hematopoietic transition [PMID 26358189]
- arrb1 acts causally upstream of or within regulation of chemokine activity [PMID 22791893]
- arrb1 acts causally upstream of or within negative regulation of Notch signaling pathway [PMID 26358189]
- arrb1 acts causally upstream of or within embryonic hemopoiesis [PMID 19879840]
- arrb1 acts causally upstream of or within lateral mesoderm development [PMID 19879840]
- arrb1 acts causally upstream of or within regulation of microglial cell activation [PMID 26354363]
- arrb1 has protein binding; input arrb1; input yy1a [PMID 19879840]
- arrb1 has protein binding; input gpr183a [PMID 26358189]